MNXR182854: Plastoquinone Transport

Reaction: plastoquinol-9 (MNXM6387) [side 1] = plastoquinol-9 (MNXM6387) [side 2]
Mass and charge balanced. Transport between compartments.
Compounds:
- plastoquinol-9 (MNXM6387; chebi:28026), C53H82O2, charge 0, SMILES CC(C)=CCC/C(C)=C/CC/C(C)=C/CC/C(C)=C/CC/C(C)=C/CC/C(C)=C/CC/C(C)=C/CC/C(C)=C/CC/C(C)=C/CC1=C(O)C(C)=C(C)C(O)=C1

The same reaction in each source database:
- ModelSEED rxn39255 (Plastoquinone Transport; PlsQ Trns): Plastoquinol-9 [inside] = Plastoquinol-9 [outside]
